EC 2.7.7.59: [protein-PII] uridylyltransferase (BRENDA) (part 2 of 2)

Palanca, C.; Rubio, V. Effects of T-loop modification on the PII-signalling protein structure of uridylylated Escherichia coli GlnB bound to ATP (2017), Environ. Microbiol. Rep., 9, 290-299 .
Organisms: Escherichia coli
Protein: glnD (P27249)
Natural substrates and products: diphosphate + uridylyl-[protein-PII] <=> UTP + [protein-PII]; UTP + [protein-PII] <=> diphosphate + uridylyl-[protein-PII]
Substrates and products: diphosphate + uridylyl-[protein-PII GlnB] <=> UTP + [protein-PII GlnK] (substrate GlnK-UMP3, the enzyme acts on residue Tyr51 of GlnB); the bifunctional enzyme GlnD catalyzes the uridylylation and, in the presence of glutamine, the deuridylylation of EcGlnB PII protein; UTP + [protein-PII GlnB] <=> diphosphate + uridylyl-[protein-PII GlnB] (the enzyme acts on residue Tyr51 of GlnK)
Function: metabolism (to adapt to environments with variable nitrogen sources and richness, the widely distributed homotrimeric PII signalling proteins bind their allosteric effectors ADP/ATP/2-oxoglutarate, and experience nitrogen-sensitive uridylylation of their flexible T-loops at Tyr51 by enzyme GlnD, regulating their interactions with effector proteins); crystal structure determination and analysis at 1.9 A resolution of the purified Escherichia coli GlnB (EcGlnB) PII protein in fully uridylylated form (EcGlnB-UMP3), structure-function analysis, overview. The T-loop is not visible. Unlike crystalline non-uridylylated EcGlnB, in which T-loops are fixed, uridylylation renders the T-loop highly mobile because of loss of contacts mediated by Tyr51, with concomitant abolition of T-loop anchoring via Arg38 on the ATP site. Analysis of mechanisms of PII selectivity for ATP and of PII-UMP3 signalling, proposing a model for the architecture of the complex of EcGlnBUMP3 with the uridylylation-sensitive PII target ATase (which adenylylates/deadenylylates glutamine synthetase [GS]) and with GS. Good X-ray diffracting crystals of trigonal shape and good size are obtained with fully uridylylated EcGlnB only when ATP, MgCl2 and 2-oxolutarate are present
Variants: recombinant production and purification of the uridylylating enzyme GlnD and its use for full uridylylation of large amounts of recombinantly produced pure EcGlnB
Cloning: gene glnD, recombinant expression of His-tagged enzyme in Escherichia coli strain BL21(DE3)
Purification: recombinant His-tagged enzyme GlnD from Escherichia coli strain BL21(DE3)
Names used: GlnD; uridylylating enzyme

Kukolj, C.; Pedrosa, F.O.; de Souza, G.A.; Sumner, L.W.; Lei, Z.; Sumner, B.; do Amaral, F.P.; Juexin, W.; Trupti, J.; Huergo, L.F.; Monteiro, R.A.; Valdameri, G.; Stacey, G.; de Souza, E.M. Proteomic and metabolomic analysis of Azospirillum brasilense ntrC mutant under high and low nitrogen conditions (2020), J. Proteome Res., 19, 92-105 .
Organisms: Azospirillum brasilense, Azospirillum brasilense FP2
Protein: glnD (Q8RQD1) [Azospirillum brasilense, Azospirillum brasilense FP2]
Natural substrates and products: diphosphate + uridylyl-[protein-PII GlnB] <=> UTP + [protein-PIIGlnB] [Azospirillum brasilense, Azospirillum brasilense FP2]; diphosphate + uridylyl-[protein-PII GlnZ] <=> UTP + [protein-PIIGlnZ] [Azospirillum brasilense, Azospirillum brasilense FP2]; UTP + [protein-PII GlnB] <=> diphosphate + uridylyl-[protein-PII GlnB] (PII-1 protein) [Azospirillum brasilense, Azospirillum brasilense FP2]; UTP + [protein-PII GlnZ] <=> diphosphate + uridylyl-[protein-PII GlnZ] (PII-2 protein) [Azospirillum brasilense, Azospirillum brasilense FP2]
Function: metabolism (Azospirillum brasilense is a diazotrophic microorganism capable of associating with roots of important grasses and cereals, promoting plant growth and increasing crop yields. Nitrogen levels and the Ntr regulatory system control the nitrogen metabolism in Azospirillum brasilense. This system comprises the nitrogen regulatory proteins GlnD, which is capable of adding uridylyl groups to the PII proteins, GlnB (PII-1) and GlnZ (PII-2), under limiting nitrogen levels. Under such conditions, the histidine kinase NtrB (nitrogen regulatory protein B) cannot interact with GlnB and phosphorylate NtrC (nitrogen regulatory protein C). The phosphorylated form of NtrC acts as a transcriptional activator of genes involved in the metabolism of alternative nitrogen sources. Analysis of proteomic profile and proteins regulated by nitrogen availability in Azospirillum brasilense ntrC, identification of proteins likely to belong to the NtrC regulon, overview) [Azospirillum brasilense]
pH optimum: 7.5 (assay at) [Azospirillum brasilense]
Temperature optimum: 30 °C (assay at) [Azospirillum brasilense]
Cloning: gene glnD, gene expression evaluation by RT-PCR [Azospirillum brasilense]
Names used: GlnD [Azospirillum brasilense]; PII uridylyltransferase (UniProt) [Azospirillum brasilense]; UTase [Azospirillum brasilense]; [protein-PII]-UMP uridylyl-removing enzyme (UR, UniProt) [Azospirillum brasilense]